# SMARCA4 (SWI/SNF related BAF chromatin remodeling complex subunit ATPase 4)

Organism: Homo sapiens
Source: OmniPath curated transcription factor targets

Targets, with the resources that list them (311):
- SKI: PAZAR; PMID 19505939
- ATAD3B: PAZAR; PMID 19505939
- H2BC13: ENCODE-proximal
- ESPN: PAZAR; PMID 19505939
- HSPB7: PAZAR; PMID 19505939
- PADI3: PAZAR; PMID 19505939
- H1-4: ENCODE-proximal
- SLC25A33: PAZAR; PMID 19505939
- STX10: ENCODE-proximal
- MYC: ENCODE-proximal
- SRSF3: ENCODE-proximal
- TAS1R1: PAZAR; PMID 19505939
- DFFA: PAZAR; PMID 19505939
- MECOM: CollecTRI, TRRUST; PMID 14555651
- GNB1: PAZAR; PMID 19505939
- VAMP3: PAZAR; PMID 19505939
- MAN1C1: ENCODE-distal
- EMC1: PAZAR; PMID 19505939
- SAMD11: PAZAR; PMID 19505939
- CA6: PAZAR; PMID 19505939
- DVL1: PAZAR; PMID 19505939
- RPSA: ENCODE-proximal
- H2BC15: ENCODE-proximal
- NECAP2: PAZAR; PMID 19505939
- NR4A1: ENCODE-proximal
- ACOT7: PAZAR; PMID 19505939
- CEP95: ENCODE-proximal
- GAPDH: ENCODE-proximal
- TPRG1L: PAZAR; PMID 19505939
- SETD5: ENCODE-proximal
- CD55: ENCODE-proximal
- ATAD3A: PAZAR; PMID 19505939
- UBC: ENCODE-proximal
- RPL23A: ENCODE-proximal
- AOC3: ENCODE-distal
- SPEN: PAZAR; PMID 19505939
- B3GALT6: PAZAR; PMID 19505939
- DNAJB4: ENCODE-proximal
- KCNAB2: PAZAR; PMID 19505939
- CAMTA1: PAZAR; PMID 19505939
- AGRN: PAZAR; PMID 19505939
- FMO5: ENCODE-distal
- H2BC12: ENCODE-proximal
- HLF: ENCODE-distal
- QKI: ENCODE-distal
- MICOS10: PAZAR; PMID 19505939
- LRRC47 (leucine rich repeat containing 47): PAZAR; PMID 19505939
- H2AC8: ENCODE-proximal
- H4C9: ENCODE-proximal
- ZFP36: ENCODE-proximal
- EFHD2: PAZAR; PMID 19505939
- KIAA2013: PAZAR; PMID 19505939
- CAD: CollecTRI, TRRUST; PMID 14559996
- IFFO2: PAZAR; PMID 19505939
- SLC38A2: ENCODE-proximal
- H2AC6: ENCODE-proximal
- UBXN11: ENCODE-distal
- SIK1: ENCODE-proximal
- PRDM16 (PR/SET domain 16): PAZAR; PMID 19505939
- TTC34: PAZAR; PMID 19505939
- UBR4: PAZAR; PMID 19505939
- PHF13: PAZAR; PMID 19505939
- TM4SF1: ENCODE-proximal
- BRD2: ENCODE-proximal
- SLC2A5: PAZAR; PMID 19505939
- TMEM201 (transmembrane protein 201): PAZAR; PMID 19505939
- CBX3 (chromobox 3): ENCODE-proximal
- TLCD1: ENCODE-proximal
- C1orf159: PAZAR; PMID 19505939
- ZNFX1 (zinc finger NFX1-type containing 1): ENCODE-proximal
- AKR7A2 (aldo-keto reductase family 7 member A2): PAZAR; PMID 19505939
- ZNF718: ENCODE-proximal
- TNFRSF14: PAZAR; PMID 19505939
- UNK: ENCODE-proximal
- HES3: PAZAR; PMID 19505939
- CLIC1: ENCODE-proximal
- ZNF595: ENCODE-proximal
- H2AC12: ENCODE-proximal
- TMEM51: PAZAR; PMID 19505939
- UBIAD1: PAZAR; PMID 19505939
- CA5A: ENCODE-distal
- PTP4A1: ENCODE-proximal
- FOS: CollecTRI, ENCODE-proximal, NTNU.Curated, TRRUST; PMID 10082538
- ERRFI1: PAZAR; PMID 19505939
- SRM: PAZAR; PMID 19505939
- H2BC17: ENCODE-proximal
- H3C3: ENCODE-proximal
- RANBP1: ENCODE-proximal
- H6PD: PAZAR; PMID 19505939
- G6PC1: ENCODE-distal
- TNFRSF4: PAZAR; PMID 19505939
- PARK7: PAZAR; PMID 19505939
- RPS18: ENCODE-proximal
- C1orf174: PAZAR; PMID 19505939
- KLHDC7A: PAZAR; PMID 19505939
- ACTB: ENCODE-proximal
- ABL1: ENCODE-proximal
- RPL13A: ENCODE-proximal
- CCDC116: ENCODE-proximal
- SLC35B2: ENCODE-proximal
- H2BC11: ENCODE-proximal
- TEKTIP1: ENCODE-proximal
- CALML6: PAZAR; PMID 19505939
- HNRNPA1: ENCODE-proximal
- ACAP3: PAZAR; PMID 19505939
- DDX5: ENCODE-proximal
- AJAP1: PAZAR; PMID 19505939
- ZNF280A: ENCODE-proximal
- FHAD1: PAZAR; PMID 19505939
- RPS2: ENCODE-proximal
- ELOVL2: ENCODE-distal
- PTPN7: ENCODE-distal
- RNF207: PAZAR; PMID 19505939
- ETV4 (ETS variant transcription factor 4): ENCODE-distal
- ABCB4: ENCODE-distal
- POLG2: ENCODE-proximal
- ALDOC: ENCODE-distal
- MORN1 (MORN repeat containing 1): PAZAR; PMID 19505939
- MAT2A: ENCODE-proximal
- KRT18: ENCODE-proximal
- KAZN: PAZAR; PMID 19505939
- TSPOAP1: ENCODE-proximal
- IER2 (immediate early response 2): ENCODE-proximal
- NADK: PAZAR; PMID 19505939
- EPHA2: PAZAR; PMID 19505939
- H2AC20: ENCODE-proximal
- AGTRAP: PAZAR; PMID 19505939
- KIF2C (kinesin family member 2C): ENCODE-proximal
- TNFRSF18 (TNF receptor superfamily member 18): PAZAR; PMID 19505939
- CAPZB: PAZAR; PMID 19505939
- TFAP2A (transcription factor AP-2 alpha): ENCODE-proximal
- NFE2: ENCODE-proximal
- HNRNPDL: ENCODE-proximal
- H2AC17: ENCODE-proximal
- ZC3H10: ENCODE-proximal
- DISP3: PAZAR; PMID 19505939
- H2AC14: ENCODE-proximal
- DPEP1: ENCODE-distal
- FLOT1: ENCODE-proximal
- CDKN2A: CollecTRI, TRRUST; PMID 14604992
- TPM4: ENCODE-proximal
- MEGF6 (multiple EGF like domains 6): PAZAR; PMID 19505939
- PRDM2: PAZAR; PMID 19505939
- DNAJC11: PAZAR; PMID 19505939
- NPM1: ENCODE-proximal
- CCDC27: PAZAR; PMID 19505939
- RPS9: ENCODE-proximal
- FGL1: ENCODE-distal
- ZBTB17: PAZAR; PMID 19505939
- UBE2J2 (ubiquitin conjugating enzyme E2 J2): PAZAR; PMID 19505939
- SLC27A2: ENCODE-distal
- PI4KA: ENCODE-proximal
- RPL37: ENCODE-proximal
- PALB2: ENCODE-proximal
- STX5: ENCODE-proximal
- THAP7: ENCODE-proximal
- NPHP4: PAZAR; PMID 19505939
- MDC1: ENCODE-proximal
- IER3: ENCODE-proximal
- MAPK1: ENCODE-proximal
- H2AC7: ENCODE-proximal
- MT2A: ENCODE-proximal
- CLCNKB: PAZAR; PMID 19505939
- NR0B2: ENCODE-distal
- PPIL2: ENCODE-proximal
- PLEKHG5: PAZAR; PMID 19505939
- SLC4A8 (solute carrier family 4 member 8): ENCODE-distal
- AADACL4: PAZAR; PMID 19505939
- CBX5: ENCODE-proximal
- PER3 (period circadian regulator 3): PAZAR; PMID 19505939
- EEF1A1: ENCODE-proximal
- NUP214: ENCODE-proximal
- SLC3A2: ENCODE-proximal
- ELF3: ENCODE-proximal
- KIF1B (kinesin family member 1B): PAZAR; PMID 19505939
- ANXA2: ENCODE-proximal
- PGD: PAZAR; PMID 19505939
- ALDOA: ENCODE-proximal
- MTOR: PAZAR; PMID 19505939
- FAAP20: PAZAR; PMID 19505939
- GPRC5A: ENCODE-proximal
- PLA2G2D: PAZAR; PMID 19505939
- NIBAN2: ENCODE-proximal
- RERE: PAZAR; PMID 19505939
- MRPL20: PAZAR; PMID 19505939
- FBLIM1: PAZAR; PMID 19505939
- VWA1: PAZAR; PMID 19505939
- GP1BB: ENCODE-proximal
- UBE2L3: ENCODE-proximal
- HNRNPA2B1: ENCODE-proximal
- ZBTB37: ENCODE-proximal
- PIK3CD: PAZAR; PMID 19505939
- ID1: ENCODE-proximal
- MCL1: ENCODE-proximal
- EGR1 (early growth response 1): ENCODE-proximal
- EDN1: ENCODE-distal
- SULT1A2: ENCODE-distal
- UBE4B (ubiquitination factor E4B): PAZAR; PMID 19505939
- ISG15: PAZAR; PMID 19505939
- PKM: ENCODE-proximal
- PEX14: PAZAR; PMID 19505939
- TMEM255B: ENCODE-distal
- MYO7A: ENCODE-distal
- ANKRD30BL: ENCODE-proximal
- ARHGEF10L: PAZAR; PMID 19505939
- FBXO42: PAZAR; PMID 19505939
- SCN8A: ENCODE-distal
- SNHG12 (small nucleolar RNA host gene 12): ENCODE-proximal
- TRMT2A: ENCODE-proximal
- PADI1: PAZAR; PMID 19505939
- CCL14 (C-C motif chemokine ligand 14): ENCODE-distal
- KMT2E: ENCODE-proximal
- S100A6: ENCODE-proximal
- CD44: CollecTRI, TRRUST; PMID 14604992
- FTH1: ENCODE-proximal
- KLHL21: PAZAR; PMID 19505939
- CDKN1A: CollecTRI, TRRUST; PMID 14729964
- HSPA1B: ENCODE-proximal
- H2BC5 (H2B clustered histone 5): ENCODE-proximal
- FABP3: ENCODE-distal
- RPS11: ENCODE-proximal
- OTUD3: PAZAR; PMID 19505939
- NBL1: PAZAR; PMID 19505939
- IGSF1: ENCODE-distal
- HEXIM1: ENCODE-proximal
- FBXO2: PAZAR; PMID 19505939
- SULT1A1: ENCODE-distal
- EBI3: ENCODE-distal
- AURKAIP1: PAZAR; PMID 19505939
- FAM131C: PAZAR; PMID 19505939
- MTHFR: PAZAR; PMID 19505939
- H2BC21: ENCODE-proximal
- NBPF1: ENCODE-proximal
- CEP104: PAZAR; PMID 19505939
- MFN2: PAZAR; PMID 19505939
- RCC1 (regulator of chromosome condensation 1): ENCODE-proximal
- CENPS: PAZAR; PMID 19505939
- H3-3B: ENCODE-proximal
- PTPN6: ENCODE-proximal
- RPS12: ENCODE-proximal
- ETFB: ENCODE-distal
- H1-2: ENCODE-proximal
- HSPA5: ENCODE-proximal
- IGSF21: PAZAR; PMID 19505939
- DDI2: PAZAR; PMID 19505939
- SNAP29: ENCODE-proximal
- BCR: ENCODE-proximal
- RCC2: PAZAR; PMID 19505939
- CASP9: PAZAR; PMID 19505939
- DGCR8: ENCODE-proximal
- MSH4: ENCODE-proximal
- PHF19: ENCODE-proximal
- TNFRSF8: PAZAR; PMID 19505939
- SDF2L1: ENCODE-proximal
- H2BC14: ENCODE-proximal
- CCND1: CollecTRI, TRRUST; PMID 18239461
- H2BC6: ENCODE-proximal
- CASZ1: PAZAR; PMID 19505939
- WRAP73: PAZAR; PMID 19505939
- SLC2A3 (solute carrier family 2 member 3): ENCODE-proximal
- MRPS18B: ENCODE-proximal
- SZRD1: PAZAR; PMID 19505939
- CTNNBIP1: PAZAR; PMID 19505939
- PPP1R10: ENCODE-proximal
- FTL: ENCODE-proximal
- MASP2: PAZAR; PMID 19505939
- VPS13D: PAZAR; PMID 19505939
- DDAH2: ENCODE-proximal
- FZR1: ENCODE-proximal
- ABCG2: CollecTRI, SIGNOR, TRRUST; PMID 18234970
- WDR74: ENCODE-proximal
- S100A5: ENCODE-proximal
- YDJC: ENCODE-proximal
- RPL22: PAZAR; PMID 19505939
- ENO1: ENCODE-proximal, PAZAR; PMID 19505939
- PRKCZ: PAZAR; PMID 19505939
- HES5: PAZAR; PMID 19505939
- JUNB: ENCODE-proximal
- CROCC: PAZAR; PMID 19505939
- PDE4DIP: ENCODE-proximal
- EIF4A2: ENCODE-proximal
- DUSP1: ENCODE-proximal
- ACTG1: ENCODE-proximal
- PLEKHM2: PAZAR; PMID 19505939
- RNF223: PAZAR; PMID 19505939
- DHRS3: PAZAR; PMID 19505939
- HIRA: ENCODE-proximal
- CDH1: CollecTRI, TRRUST; PMID 20418909
- C12orf57: ENCODE-proximal
- TNFRSF1B: PAZAR; PMID 19505939
- MIB2: PAZAR; PMID 19505939
- HSP90AB1: ENCODE-proximal
- PRAME: ENCODE-proximal
- H2AC21: ENCODE-proximal
- BHLHE40: ENCODE-proximal
- UTS2: PAZAR; PMID 19505939
- TNFRSF9: PAZAR; PMID 19505939
- SGK1 (serum/glucocorticoid regulated kinase 1): ENCODE-distal, ENCODE-proximal
- LZIC (leucine zipper and CTNNBIP1 domain containing): PAZAR; PMID 19505939
- LMNA: ENCODE-proximal
- UBXN10: PAZAR; PMID 19505939
- CRKL: ENCODE-proximal
- TUBB: ENCODE-proximal
- TAF12: ENCODE-proximal
- DCTN5: ENCODE-proximal
- PLOD1: PAZAR; PMID 19505939
- DANCR: ENCODE-proximal
- SRSF7: ENCODE-proximal
- DRAXIN: PAZAR; PMID 19505939
- PRDX2: ENCODE-proximal
- DDIT4 (DNA damage inducible transcript 4): ENCODE-proximal
